Glutathione biosynthesis in Dictyostelium discoideum (Social amoeba)

Class: Sulfur metabolism

Sub-pathway: glutathione from L-cysteine and L-glutamate
Step 1 of 2: Glutamate--cysteine ligase, gene gcsA, UniProt Q54PC2, EC 6.3.2.2
  L-cysteine + L-glutamate + ATP => gamma-L-glutamyl-L-cysteine + ADP + phosphate + H(+) [RHEA:13285] PMID:15993406
Step 2 of 2: Glutathione synthetase, gene gshB, UniProt Q54E83, EC 6.3.2.3
  gamma-L-glutamyl-L-cysteine + glycine + ATP = glutathione + ADP + phosphate + H(+) [RHEA:13557]
  Cofactors: Mg(2+)
